Organism: Homo sapiens

Regulation collected from pathway and interaction resources:
- CALM1 (Calmodulin-1) acts on [this gene product] [BioGRID, CellTalkDB, Fantom5, HPRD, iTALK; PMID 1790714, 2487274, 29972182]
- PRKACA (cAMP-dependent protein kinase catalytic subunit alpha) inhibits [this gene product] [HPRD, HPRD-phos, PhosphoPoint, PhosphoSite, SIGNOR, iPTMnet, phosphoELM; PMID 2176601]
- Signalling regulators without a cited paper, each acts on [this gene product]: PRKX, PRKY [HPRD, PhosphoSite, phosphoELM]
- SP1 (Transcription factor Sp1) induces transcription of [this gene product] [DoRothEA-A, ExTRI, ORegAnno, PAZAR, RegNetwork, TRED, DoRothEA confidence A; PMID 12760745, 9421492]
- TFAP2A (Transcription factor AP-2-alpha) induces transcription of [this gene product] [DoRothEA-A, ExTRI, ORegAnno, PAZAR, RegNetwork, TRED, DoRothEA confidence A; PMID 12760745, 9421492]
- PITX3 (Pituitary homeobox 3) induces transcription of [this gene product] [ExTRI, TRRUST, DoRothEA confidence D; PMID 21698120]
- Phosphorylation at Ser229 by PRKACA [HPRD, KEA, PhosphoSite, SIGNOR, phosphoELM; PMID 2176601]; PRKX [HPRD, PhosphoSite, phosphoELM]; PRKY [HPRD, PhosphoSite, phosphoELM]
- Phosphorylation at Ser231 by PRKACA [HPRD, KEA, PhosphoSite, phosphoELM; PMID 2176601]; PRKX [HPRD, PhosphoSite, phosphoELM]; PRKY [HPRD, PhosphoSite, phosphoELM]
- Binding partners, no direction known: CRYAA [HINT, HPRD; PMID 18004741, 8910261]

Intercellular roles and location: cell surface, gap junction, ion channel, peripheral, plasma membrane, transmembrane, transporter

Target: MIP
Identifier: P30301
Protein name: Lens fiber major intrinsic protein